Organism: Citrobacter koseri ATCC BAA-895
Source: RegPrecise 3
Regulator type: RNA regulatory element
Size: 1 genes in 1 operons
Method: comparative genomics reconstruction; positions are relative to the first gene's start codon

Regulated operons:
Operon ribB
  Element: CGATCCAGTCGGGCA... at -107 (score 108.1)
  ribB (CKO_04434): 3,4-dihydroxy-2-butanone 4-phosphate synthase

Regulon: FMN regulon
Biological process: Riboflavin biosynthesis
Effector: Flavin mononucleotide
Regulator family: RF00050
Regulog: FMN - Enterobacteriales
